MNXR99151: Fatty acid CoA ligase Iso C150

Reaction: diphosphate (MNXM11) + Iso C150 CoA (MNXM163826) + AMP (MNXM728294) = Fatty acid (Iso-C15:0) (MNXM163382) + ATP (MNXM3) + CoA (MNXM727276)
Not balanced or not checked.
Compounds:
- diphosphate (MNXM11; chebi:33019), HO7P2, charge -3, SMILES [H]OP(=O)([O-])OP(=O)([O-])[O-]
- Iso C150 CoA (MNXM163826; biggM:fa3coa)
- AMP (MNXM728294; chebi:456215), C10H12N5O7P, charge -2, SMILES NC1=NC=NC2=C1N=CN2[C@@H]1O[C@H](COP(=O)([O-])[O-])[C@@H](O)[C@H]1O
- Fatty acid (Iso-C15:0) (MNXM163382; biggM:fa3)
- ATP (MNXM3; chebi:30616), C10H12N5O13P3, charge -4, SMILES NC1=NC=NC2=C1N=CN2[C@@H]1O[C@H](COP(=O)([O-])OP(=O)([O-])OP(=O)([O-])[O-])[C@@H](O)[C@H]1O
- CoA (MNXM727276; chebi:57287), C21H32N7O16P3S, charge -4, SMILES CC(C)(COP(=O)([O-])OP(=O)([O-])OC[C@H]1O[C@@H](N2C=NC3=C2N=CN=C3N)[C@H](O)[C@@H]1OP(=O)([O-])[O-])[C@@H](O)C(=O)NCCC(=O)NCCS

The same reaction in each source database:
- BiGG FACOAL150_ISO (Fatty acid CoA ligase Iso C150): AMP C10H12N5O7P + Diphosphate + Iso C150 CoA C36H60N7O17P3S1 = ATP C10H12N5O13P3 + Coenzyme A + Fatty acid (Iso-C15:0)
